Target: OXER1
Organism: Homo sapiens
Identifier: Q8TDS5
Protein name: Oxoeicosanoid receptor 1

Regulation collected from pathway and interaction resources:
Signalling regulators without a cited paper, each acts on OXER1: ALOX5+ALOX5AP+LTC4S [CellPhoneDB]
5283159 acts on OXER1 [Guide2Pharma; PMID 1326548, 18292294, 19450703, 7797484, 9829988]
6438757 acts on OXER1 [Guide2Pharma; PMID 7797484, 7803484, 8387490, 8598482]
5280733 acts on OXER1 [Guide2Pharma; PMID 16039985, 7803484, 8387490]
10568747 acts on OXER1 [Guide2Pharma; PMID 9920859]
5280778 acts on OXER1 [Guide2Pharma; PMID 16039985]
56947094 acts on OXER1 [Guide2Pharma; PMID 18292294]
71751402 acts on OXER1 [Guide2Pharma; PMID 18287092]
73755178 acts on OXER1 [Guide2Pharma; PMID 8598482]

Intercellular roles and location: cell surface, extracellular, plasma membrane transmembrane, receptor, transmembrane